Tetrahydrofolate interconversion in Borrelia garinii subsp. bavariensis (strain ATCC BAA-2496 / DSM 23469 / PBi) (Borreliella bavariensis)

Class: One-carbon metabolism

Member: Bifunctional protein FolD, gene folD (BG0026), UniProt Q662Y6, EC 1.5.1.5, 3.5.4.9
  (6R)-5,10-methylene-5,6,7,8-tetrahydrofolate + NADP(+) = (6R)-5,10-methenyltetrahydrofolate + NADPH [RHEA:22812]
  (6R)-5,10-methenyltetrahydrofolate + H2O = (6R)-10-formyltetrahydrofolate + H(+) [RHEA:23700]
  Function: Catalyzes the oxidation of 5,10-methylenetetrahydrofolate to 5,10-methenyltetrahydrofolate and then the hydrolysis of 5,10-methenyltetrahydrofolate to 10-formyltetrahydrofolate.
  Evidence for the pathway: by sequence model
Member: Serine hydroxymethyltransferase, gene glyA (BG0614), UniProt Q660S1, EC 2.1.2.1
  (6R)-5,10-methylene-5,6,7,8-tetrahydrofolate + glycine + H2O = (6S)-5,6,7,8-tetrahydrofolate + L-serine [RHEA:15481]
  Cofactors: pyridoxal 5'-phosphate
  Location: Cytoplasm
  Function: Catalyzes the reversible interconversion of serine and glycine with tetrahydrofolate (THF) serving as the one-carbon carrier. This reaction serves as the major source of one-carbon groups required for the biosynthesis of purines, thymidylate, methionine, and other important biomolecules. Also exhibits THF-independent aldolase activity toward beta-hydroxyamino acids, producing glycine and aldehydes, via a retro-aldol mechanism.
  Evidence for the pathway: by sequence model
